EPOR
Type: protein
Organism: Homo sapiens
Identifier: P19235
Protein name: Erythropoietin receptor

Curated causal relations that act on it:
EPO (Erythropoietin) up-regulates EPOR by binding.
  Evidence (PMID 9774108; in vitro): Human erythropoietin is a haematopoietic cytokine required for the differentiation and proliferation of precursor cells into red blood cells. It activates cells by binding and orientating two cell-surface erythropoietin receptors (EPORs) which trigger an intracellular phosphorylation cascade.
  Evidence (PMID 9442088; Mus musculus): Binding of erythropoietin (epo) to the epo receptor (epor) initiates a signaling cascade resulting in tyrosine phosphorylation of several proteins and induction of ap-1 transcription factor(s).

JAK2 (Tyrosine-protein kinase JAK2) up-regulates the activity of EPOR by phosphorylation at Tyr468 (DSGISTDySSGDSQG), Tyr368 (SEHAQDTyLVLDKWL), Tyr456 (PPHLKYLyLVVSDSG), Tyr489 (DGPYSNPyENSLIPA), Tyr485 (GGLSDGPySNPYENS), Tyr454 (PTPPHLKyLYLVVSD), Tyr426 (ASAASFEyTILDPSS), Tyr504 (AEPLPPSyVACS).
  Evidence (PMID 12441334): JAK2 in turn phosphorylates several tyrosine residues on the EpoR-cytosolic domain and probably on JAK2 itself that serve as docking sites for SH2 or protein tyrosine binding domains of downstream signal transduction proteins such as STAT5, phosphatidylinositol 3-kinase, Shc, and tyrosine phosphatases SHP1 and SHP2

NOSIP (Nitric oxide synthase-interacting protein) up-regulates the activity of EPOR by ubiquitination.
  Evidence (PMID 12746455; Chlorocebus aethiops, COS-7 cell): Erythropoietin receptors associate with a ubiquitin ligase, p33RUL, and require its activity for erythropoietin-induced proliferation. This receptor-associated ubiquitin ligase, RUL, co-precipitated with EpoR from mammalian cells and mediated ubiquitination of EpoR. RUL mediates EpoR ubiquitination in COS7 cells and is inducibly ubiquitinated after Epo treatment. This observation is consistent with the lack of effects on EpoR stability by RUL-mediated ubiquitination in COS7 cells (Fig. 4).

PTPN1 (Tyrosine-protein phosphatase non-receptor type 1) down-regulates the activity of EPOR by dephosphorylation.
  Evidence (PMID 14527337; Homo sapiens): In vivo interaction between EPO-R and PTP1B suggested that PTP1B dephosphorylates the EPO-R intracellularly. Protein tyrosine phosphatase 1B participates in the down-regulation of erythropoietin receptor signalling.